GAL2 (SGD:S000004071)
Organism: Saccharomyces cerevisiae S288C
Type: Gene Ontology causal activity model

Annotated activities:
- GAL2 has D-glucose transmembrane transporter activity [direct assay: PMID 12702270]
- GAL2 has galactose transmembrane transporter activity [mutant phenotype: PMID 3082856]
- GAL2 acts in galactose transmembrane transport [mutant phenotype: PMID 3082856]
- GAL2 acts in galactose metabolic process [mutant phenotype: PMID 3082856]
Other statements:
- GAL2 (located in cell periphery) [high throughput direct assay: PMID 26928762]
- GAL2 (located in plasma membrane) [direct assay: PMID 9045811]